Pathway: dUMP biosynthesis
Organism: Clostridium novyi (strain NT)

Class: Pyrimidine metabolism

Sub-pathway: dUMP from dCTP (dUTP route)
Step 2 of 2: Deoxyuridine 5'-triphosphate nucleotidohydrolase, gene dut (NT01CX_0028), UniProt A0Q1N5, EC 3.6.1.23
  dUTP + H2O = dUMP + diphosphate + H(+) [RHEA:10248]
  Cofactors: Mg(2+)
  Function: This enzyme is involved in nucleotide metabolism: it produces dUMP, the immediate precursor of thymidine nucleotides and it decreases the intracellular concentration of dUTP so that uracil cannot be incorporated into DNA.
  Evidence for the pathway: by sequence model
